MNXR193695: reaction in the MetaNetX namespace

Reaction: dTDP-beta-L-rhamnose (MNXM1106112) + alpha-D-GlcNAc-(1->P->6)-alpha-D-Glc-(1->2)-beta-D-Glc-(1->3)-alpha-D-GlcNAc-PP-Und (MNXM1132750) = beta-L-Rha-(1->4)-alpha-D-GlcNAc-(1->P->6)-alpha-D-Glc-(1->2)-beta-D-Glc-(1->3)-alpha-D-GlcNAc-PP-Und (MNXM1132751) + dTDP (MNXM152) + H(+) (MNXM1)
Mass and charge balanced.
Compounds:
- dTDP-beta-L-rhamnose (MNXM1106112; chebi:57510), C16H24N2O15P2, charge -2, SMILES CC1=CN([C@H]2C[C@H](O)[C@@H](COP(=O)([O-])OP(=O)([O-])O[C@H]3O[C@@H](C)[C@H](O)[C@@H](O)[C@H]3O)O2)C(=O)NC1=O
- alpha-D-GlcNAc-(1->P->6)-alpha-D-Glc-(1->2)-beta-D-Glc-(1->3)-alpha-D-GlcNAc-PP-Und (MNXM1132750; metacycM:CPD-24122), C83H136N2O30P3, charge -3, SMILES CC(=O)N[C@H]1[C@@H](OP(=O)([O-])OC[C@H]2O[C@H](O[C@H]3[C@H](O[C@H]4[C@H](O)[C@@H](CO)O[C@H](OP(=O)([O-])OP(=O)([O-])OC/C=C(/C)CC/C=C(/C)CC/C=C(/C)CC/C=C(/C)CC/C=C(/C)CC/C=C(/C)CC/C=C(/C)CC/C=C(/C)CC/C=C(\C)CC/C=C(\C)CCC=C(C)C)[C@@H]4NC(C)=O)O[C@H](CO)[C@@H](O)[C@@H]3O)[C@H](O)[C@@H](O)[C@@H]2O)O[C@H](CO)[C@@H](O)[C@@H]1O
- beta-L-Rha-(1->4)-alpha-D-GlcNAc-(1->P->6)-alpha-D-Glc-(1->2)-beta-D-Glc-(1->3)-alpha-D-GlcNAc-PP-Und (MNXM1132751; metacycM:CPD-24123), C89H146N2O34P3, charge -3, SMILES CC(=O)N[C@H]1[C@@H](OP(=O)([O-])OC[C@H]2O[C@H](O[C@H]3[C@H](O[C@H]4[C@H](O)[C@@H](CO)O[C@H](OP(=O)([O-])OP(=O)([O-])OC/C=C(/C)CC/C=C(/C)CC/C=C(/C)CC/C=C(/C)CC/C=C(/C)CC/C=C(/C)CC/C=C(/C)CC/C=C(/C)CC/C=C(\C)CC/C=C(\C)CCC=C(C)C)[C@@H]4NC(C)=O)O[C@H](CO)[C@@H](O)[C@@H]3O)[C@H](O)[C@@H](O)[C@@H]2O)O[C@H](CO)[C@@H](O[C@H]2O[C@@H](C)[C@H](O)[C@@H](O)[C@H]2O)[C@@H]1O
- dTDP (MNXM152; chebi:58369), C10H13N2O11P2, charge -3, SMILES CC1=CN([C@H]2C[C@H](O)[C@@H](COP(=O)([O-])OP(=O)([O-])[O-])O2)C(=O)NC1=O
- H(+) (MNXM1; mnx:PROTON), H, charge 1, SMILES [H+]
EC numbers: 2.4.1

The same reaction in each source database:
- MetaCyc RXN-22146: dTDP-beta-L-rhamnose + alpha-D-GlcNAc-(1->P->6)-alpha-D-Glc-(1->2)-beta-D-Glc-(1->3)-alpha-D-GlcNAc-PP-Und => beta-L-Rha-(1->4)-alpha-D-GlcNAc-(1->P->6)-alpha-D-Glc-(1->2)-beta-D-Glc-(1->3)-alpha-D-GlcNAc-PP-Und + dTDP + H+
